loxl2a (ZFIN:ZDB-GENE-070818-1)
Organism: Danio rerio
Type: Gene Ontology causal activity model

Annotated activities:
- loxl2a acts causally upstream of or within sprouting angiogenesis [PMID 21835952]